MNXR193045: reaction in the MetaNetX namespace

Reaction: beta-D-Glc-(1->3)-6-O-succinoyl-beta-D-Glc-(1->3)-beta-D-Glc-(1->6)-beta-D-Glc-(1->6)-beta-D-Glc-(1->4)-6-O-acetyl-beta-D-Glc-(1->4)-beta-D-Glc-(1->3)-alpha-D-Gal-PP-Und (MNXM1132312) + phosphoenolpyruvate (MNXM73) = 4,6-pyruvoyl-beta-D-Glc-(1->3)-6-O-succinoyl-beta-D-Glc-(1->3)-beta-D-Glc-(1->6)-beta-D-Glc-(1->6)-beta-D-Glc-(1->4)-6-O-acetyl-beta-D-Glc-(1->4)-beta-D-Glc-(1->3)-alpha-D-Gal-PP-Und (MNXM1132313) + phosphate (MNXM9)
Mass and charge balanced.
Compounds:
- beta-D-Glc-(1->3)-6-O-succinoyl-beta-D-Glc-(1->3)-beta-D-Glc-(1->6)-beta-D-Glc-(1->6)-beta-D-Glc-(1->4)-6-O-acetyl-beta-D-Glc-(1->4)-beta-D-Glc-(1->3)-alpha-D-Gal-PP-Und (MNXM1132312; metacycM:CPD-23232), C109H175O51P2, charge -3, SMILES C/C=C(/C)CC/C=C(/C)CC/C=C(/C)CC/C=C(/C)CC/C=C(/C)CC/C=C(/C)CC/C=C(/C)CC/C=C(/C)CC/C=C(\C)CC/C=C(\C)CC/C=C(\C)COP(=O)([O-])OP(=O)([O-])O[C@H]1O[C@H](CO)[C@H](O)[C@H](O[C@@H]2O[C@H](CO)[C@@H](O[C@@H]3O[C@H](COC(C)=O)[C@@H](O[C@@H]4O[C@H](CO[C@@H]5O[C@H](CO[C@@H]6O[C@H](CO)[C@@H](O)[C@H](O[C@@H]7O[C@H](COC(=O)CCC(=O)[O-])[C@@H](O)[C@H](O[C@@H]8O[C@H](CO)[C@@H](O)[C@H](O)[C@H]8O)[C@H]7O)[C@H]6O)[C@@H](O)[C@H](O)[C@H]5O)[C@@H](O)[C@H](O)[C@H]4O)[C@H](O)[C@H]3O)[C@H](O)[C@H]2O)[C@H]1O
- phosphoenolpyruvate (MNXM73; chebi:58702), C3H2O6P, charge -3, SMILES C=C(OP(=O)([O-])[O-])C(=O)[O-]
- 4,6-pyruvoyl-beta-D-Glc-(1->3)-6-O-succinoyl-beta-D-Glc-(1->3)-beta-D-Glc-(1->6)-beta-D-Glc-(1->6)-beta-D-Glc-(1->4)-6-O-acetyl-beta-D-Glc-(1->4)-beta-D-Glc-(1->3)-alpha-D-Gal-PP-Und (MNXM1132313; metacycM:CPD-23233), C112H176O53P2, charge -4, SMILES C/C=C(/C)CC/C=C(/C)CC/C=C(/C)CC/C=C(/C)CC/C=C(/C)CC/C=C(/C)CC/C=C(/C)CC/C=C(/C)CC/C=C(\C)CC/C=C(\C)CC/C=C(\C)COP(=O)([O-])OP(=O)([O-])O[C@H]1O[C@H](CO)[C@H](O)[C@H](O[C@@H]2O[C@H](CO)[C@@H](O[C@@H]3O[C@H](COC(C)=O)[C@@H](O[C@@H]4O[C@H](CO[C@@H]5O[C@H](CO[C@@H]6O[C@H](CO)[C@@H](O)[C@H](O[C@@H]7O[C@H](COC(=O)CCC(=O)[O-])[C@@H](O)[C@H](O[C@@H]8O[C@@H]9CO[C@@](C)(C(=O)[O-])O[C@H]9[C@H](O)[C@H]8O)[C@H]7O)[C@H]6O)[C@@H](O)[C@H](O)[C@H]5O)[C@@H](O)[C@H](O)[C@H]4O)[C@H](O)[C@H]3O)[C@H](O)[C@H]2O)[C@H]1O
- phosphate (MNXM9; chebi:43474), HO4P, charge -2, SMILES [H]OP(=O)([O-])[O-]

The same reaction in each source database:
- MetaCyc RXN-21331: beta-D-Glc-(1->3)-6-O-succinoyl-beta-D-Glc-(1->3)-beta-D-Glc-(1->6)-beta-D-Glc-(1->6)-beta-D-Glc-(1->4)-6-O-acetyl-beta-D-Glc-(1->4)-beta-D-Glc-(1->3)-alpha-D-Gal-PP-Und + phosphoenolpyruvate => 4,6-pyruvoyl-beta-D-Glc-(1->3)-6-O-succinoyl-beta-D-Glc-(1->3)-beta-D-Glc-(1->6)-beta-D-Glc-(1->6)-beta-D-Glc-(1->4)-6-O-acetyl-beta-D-Glc-(1->4)-beta-D-Glc-(1->3)-alpha-D-Gal-PP-Und + phosphate
